Organism: Homo sapiens
Source: CollecTRI2
Regulator class: DNA-binding transcription factor
Content: signed links from curated resources and from text mining of abstracts (ExTRI2); counts in brackets are statements of an increase or a decrease

Activated targets (33):
- AKR1B1 (aldo-keto reductase family 1 member B): ExTRI2; PMID 28270406
- AKR1C2 (aldo-keto reductase family 1 member C2): TRRUST, SIGNOR (3 up, 0 down); PMID 19051271
- AKT1 (AKT serine/threonine kinase 1): ExTRI2; PMID 23946798
- ATM (ATM serine/threonine kinase): TRRUST, SIGNOR (3 up, 0 down); PMID 19051271
- BMI1 (BMI1 proto-oncogene, polycomb ring finger): ExTRI2; PMID 24193512
- CD44 (CD44 molecule (IN blood group)): ExTRI2, TRRUST, SIGNOR (5 up, 0 down); PMID 17487558, 27099513, 27261625
- CTNNB1 (catenin beta 1): ExTRI2; PMID 24244294
- CTPS1 (CTP synthase 1): TRRUST, SIGNOR (3 up, 0 down); PMID 19051271
- FBLN5 (fibulin 5): ExTRI2; PMID 23557174
- FGF10 (fibroblast growth factor 10): ExTRI2; PMID 28939119
- FGFR2 (fibroblast growth factor receptor 2): ExTRI2; PMID 24971743
- FN1 (fibronectin 1): TRRUST; PMID 20646316
- FOS (Fos proto-oncogene, AP-1 transcription factor subunit): TRRUST, SIGNOR (3 up, 0 down); PMID 19051271
- FOXO1 (forkhead box O1): ExTRI2; PMID 35700708
- GDF15 (growth differentiation factor 15): TRRUST, SIGNOR (3 up, 0 down); PMID 19051271
- HDAC1 (histone deacetylase 1): ExTRI2; PMID 31028123
- HDAC3 (histone deacetylase 3): ExTRI2; PMID 31028123
- ICAM1 (intercellular adhesion molecule 1): TRRUST, SIGNOR (3 up, 0 down); PMID 17487558
- IL10 (interleukin 10): ExTRI2, GEREDB (5 up, 0 down); PMID 19090621, 24982420
- IL1B (interleukin 1 beta): ExTRI2; PMID 25663706
- IL6 (interleukin 6): ExTRI2; PMID 25663706
- ITGA6 (integrin subunit alpha 6): ExTRI2 (2 up, 0 down); PMID 27099513, 27261625
- ITGB1 (integrin subunit beta 1): TRRUST, SIGNOR (3 up, 0 down); PMID 17487558
- LINC01235 (long independently transcribed non-coding RNA 1235): ExTRI2; PMID 33206629
- MAF (MAF bZIP transcription factor): ExTRI2 (4 up, 0 down); PMID 24982420, 24319262, 19090621
- MMP2 (matrix metallopeptidase 2): ExTRI2, TRRUST, DoRothEA_A (4 up, 0 down); PMID 20646316, 30556860
- MSX2 (msh homeobox 2): ExTRI2; PMID 19609939
- NANOG (Nanog homeobox): ExTRI2 (2 up, 0 down); PMID 24193512
- NR2F1 (nuclear receptor subfamily 2 group F member 1): TRRUST, SIGNOR, DoRothEA_A (4 up, 0 down); PMID 19051271
- NR3C1 (nuclear receptor subfamily 3 group C member 1): ExTRI2; PMID 23696835
- POSTN (periostin): ExTRI2, TRRUST (4 up, 0 down); PMID 21801849, 34793856
- STAT3 (signal transducer and activator of transcription 3): ExTRI2; PMID 21602879
- TNF (tumor necrosis factor): ExTRI2, CytReg (3 up, 0 down); PMID 16831897, 25663706

Repressed targets (39):
- BGLAP (bone gamma-carboxyglutamate protein): ExTRI2; PMID 21866569, 20655471, 19609939
- CCNL2 (cyclin L2): ExTRI2; PMID 31433071
- CD24 (CD24 molecule): ExTRI2 (1 up, 1 down); PMID 24193512, 29424894, 37518985
- CD7 (CD7 molecule): ExTRI2, GEREDB, NTNU Curated (0 up, 4 down); PMID 18355446, 19937140
- CDH1 (cadherin 1): ExTRI2, TRRUST, SIGNOR (2 up, 8 down); PMID 21796367, 19581928, 34044016, 30779884, 26842802, 20219012, 21602879, 24244294 and 3 more
- CDH2 (cadherin 2): ExTRI2, TRRUST (2 up, 2 down); PMID 19581928, 21796367, 24244294, 34044016, 30779884
- CDKN1A (cyclin dependent kinase inhibitor 1A): ExTRI2, NTNU Curated (2 up, 3 down); PMID 18211587, 25088197
- CHRDL1 (chordin like 1): ExTRI2 (1 up, 1 down); PMID 37761873
- CKM (creatine kinase, M-type): ExTRI2, GEREDB (0 up, 3 down); PMID 18211587
- CLOCK (clock circadian regulator): ExTRI2; PMID 26361389
- ERBB3 (erb-b2 receptor tyrosine kinase 3): TRRUST, SIGNOR (0 up, 4 down); PMID 19051271
- F2R (coagulation factor II thrombin receptor): TRRUST, SIGNOR (0 up, 4 down); PMID 19051271
- FGF21 (fibroblast growth factor 21): ExTRI2; PMID 31648561, 34044016
- FOXF1 (forkhead box F1): ExTRI2; PMID 28939119
- IFNG (interferon gamma): ExTRI2; PMID 19090621
- ILK (integrin linked kinase): TRRUST, SIGNOR (0 up, 4 down); PMID 19051271
- LRP5 (LDL receptor related protein 5): ExTRI2; PMID 20333369
- MEF2A (myocyte enhancer factor 2A): ExTRI2 (0 up, 3 down); PMID 11809751
- MMP9 (matrix metallopeptidase 9): ExTRI2, NTNU Curated (1 up, 2 down); PMID 23557174, 30556860
- MYB (MYB proto-oncogene, transcription factor): TRRUST, SIGNOR (0 up, 4 down); PMID 19051271
- MYOD1 (myogenic differentiation 1): ExTRI2 (0 up, 2 down); PMID 11809751, 37115930
- MYOG (myogenin): ExTRI2; PMID 30975722
- NF1 (neurofibromin 1): TRRUST, SIGNOR (0 up, 4 down); PMID 19051271
- NR4A1 (nuclear receptor subfamily 4 group A member 1): ExTRI2; PMID 27391798
- PDK4 (pyruvate dehydrogenase kinase 4): ExTRI2; PMID 25663706
- PFDN4 (prefoldin subunit 4): TRRUST, SIGNOR (0 up, 4 down); PMID 19051271
- RAP1A (RAP1A, member of RAS oncogene family): TRRUST, SIGNOR (0 up, 4 down); PMID 19051271
- RBL2 (RB transcriptional corepressor like 2): TRRUST, SIGNOR (0 up, 4 down); PMID 19051271
- RELA (RELA proto-oncogene, NF-kB subunit): GEREDB; PMID 12553906
- RUNX2 (RUNX family transcription factor 2): ExTRI2, TRRUST, SIGNOR (1 up, 5 down); PMID 21931630, 12270142, 15030754, 19609939, 20448405
- SNAI2 (snail family transcriptional repressor 2): ExTRI2; PMID 34044016, 30097458
- SOX2 (SRY-box transcription factor 2): ExTRI2 (2 up, 1 down); PMID 31433071, 24193512
- SPP1 (secreted phosphoprotein 1): ExTRI2; PMID 19609939
- SREBF1 (sterol regulatory element binding transcription factor 1): ExTRI2 (0 up, 2 down); PMID 14654692
- SRPX (sushi repeat containing protein X-linked): TRRUST, SIGNOR, DoRothEA_A (0 up, 5 down); PMID 19051271
- TAGLN (transgelin): ExTRI2; PMID 16876108
- THBS2 (thrombospondin 2): ExTRI2 (1 up, 2 down); PMID 29242498, 33206629
- VIM (vimentin): ExTRI2 (1 up, 2 down); PMID 34044016, 30779884, 27048119
- ZBTB7B (zinc finger and BTB domain containing 7B): ExTRI2 (0 up, 2 down); PMID 32424141

Targets with no sign in the literature, given a positive sign by the database's default rules (7):
- CCN2 (cellular communication network factor 2): ExTRI2; PMID 25464947
- DKK1 (dickkopf Wnt signaling pathway inhibitor 1): TRRUST; PMID 18453541
- NEURL2 (neuralized E3 ubiquitin protein ligase 2): ExTRI2; PMID 31293641
- NR4A3 (nuclear receptor subfamily 4 group A member 3): ExTRI2; PMID 27391798
- PECAM1 (platelet and endothelial cell adhesion molecule 1): ExTRI2; PMID 28923684
- PTK2 (protein tyrosine kinase 2): ExTRI2; PMID 28722198
- TWIST1 (twist family bHLH transcription factor 1): ExTRI2; PMID 27556926

Regulator: TWIST2 (twist family bHLH transcription factor 2)
